serine/threonine kinase 33
KEGG ortholog K08813
Symbol: STK33
EC: 2.7.11.1

Diseases:
- Spermatogenic failure (H01282)

Functional classification:
- KEGG Orthology (KO) > Brite Hierarchies > Protein families: metabolism > Protein kinases
- Enzymes > 2. Transferases > 2.7  Transferring phosphorus-containing groups > 2.7.11  Protein-serine/threonine kinases > 2.7.11.1  non-specific serine/threonine protein kinase
- Protein kinases > Serine/threonine kinases: CAMK group > Other

Genes in model organisms:
- Homo sapiens (human): STK33
- Mus musculus (house mouse): Stk33
- Rattus norvegicus (rat): Stk33
- Danio rerio (zebrafish): stk33

References:
- Mujica AO et al. A novel serine/threonine kinase gene, STK33, on human chromosome 11p15.3. Gene 280:175-81 (2001) doi:10.1016/s0378-1119(01)00780-6
- Babij C et al. STK33 kinase activity is nonessential in KRAS-dependent cancer cells. Cancer Res 71:5818-26 (2011) doi:10.1158/0008-5472.CAN-11-0778
